Ligand: Methylprednisolone
Organism: Homo sapiens

Receptors in cell-cell communication lists:
1. HTR3A (5-hydroxytryptamine receptor 3A): listed by MetaLinksDB; metabolite inhibition; score 700
2. NR3C1 (Glucocorticoid receptor): listed by MetaLinksDB; metabolite activation; metabolite binding; score 986
3. TRPC5 (Short transient receptor potential channel 5): listed by MetaLinksDB; metabolite activation